SEED subsystem: Lysine degradation

At least 9 pathways exist for the degradation of lysine in mammals, plants, bacteria and fungi. The initial products of lysine degradation in these pathways include: L-saccharopine in mammals and plants; beta-L-lysine, 5-aminovaleramide, N6-hydroxylysine, cadaverine, and alpha-aminoadipate-delta-semialdehyde in bacteria; and alpha -aminoadipate-delta-semialdehyde, D-lysine, N6-acetyl-L-lysine, and 6-amino-2-oxocaproic acid in yeasts and fungi.

====Variant codes:==========

1.0 - Cadaverine pathway (from L-lysine to {delta}-aminovalerate via cadaverine/1-piperidine);

2.0 - AMV (aminovalerate) pathway (from L-lysine to glutaric acid);

3.0 - AMA (aminoadipate ) pathway (from D-lysine to 2-aminoadipate);

4.0 - AMV + AMA (as in Pseudomonas putida );

4.1 - AMV + AMA + Cadaverine pathway(as in Pseudomonas aeruginosa );

5.0 - Lysine fermentation ( as in Fusobacterium nucleatum);

6.0 - Eukaryotic pathway ( as in Saccharomyces cerevisiae).

Literature:
Crystal structures of Delta1-piperideine-2-carboxylate/Delta1-pyrroline-2-carboxylate reductase belonging to a new family of NAD(P)H-dependent oxidoreductases: conformational change, substrate recognition, and stereochemistry of the reaction. Goto M The Journal of biological chemistry 2005 Dec 9, PMID 16192274
Pathway of lysine degradation in Fusobacterium nucleatum. Barker HA Journal of bacteriology 1982 Oct, PMID 6811551
The putative malate/lactate dehydrogenase from Pseudomonas putida is an NADPH-dependent delta1-piperideine-2-carboxylate/delta1-pyrroline-2-carboxylate reductase involved in the catabolism of D-lysine and D-proline. Muramatsu H The Journal of biological chemistry 2005 Feb 18, PMID 15561717
Identification of the last unknown genes in the fermentation pathway of lysine. Kreimeyer A The Journal of biological chemistry 2007 Mar 9, PMID 17166837
Multiple and interconnected pathways for L-lysine catabolism in Pseudomonas putida KT2440. Revelles O Journal of bacteriology 2005 Nov, PMID 16237033